Reaction: adenosine 3',5'-bisphosphate + an N-acyl-1-beta-D-(3-O-sulfo)-galactosyl-sphing-4-enine = 3'-phosphoadenylyl sulfate + a beta-D-galactosyl-N-acylsphingosine
Not balanced or not checked.
Compounds:
- adenosine 3',5'-bisphosphate (MNXM1103458; chebi:58343), C10H11N5O10P2, charge -4, SMILES NC1=NC=NC2=C1N=CN2[C@@H]1O[C@H](COP(=O)([O-])[O-])[C@@H](OP(=O)([O-])[O-])[C@H]1O
- an N-acyl-1-beta-D-(3-O-sulfo)-galactosyl-sphing-4-enine (MNXM1562997; metacycM:Monogalactosylceramide-Sulfate), C25H45NO11S*, charge -1, SMILES [*]C(=O)N[C@@H](CO[C@@H]1O[C@H](CO)[C@H](O)[C@H](OS(=O)(=O)[O-])[C@H]1O)[C@H](O)/C=C/CCCCCCCCCCCCC
- 3'-phosphoadenylyl sulfate (MNXM1104555; chebi:58339), C10H11N5O13P2S, charge -4, SMILES NC1=NC=NC2=C1N=CN2[C@@H]1O[C@H](COP(=O)([O-])OS(=O)(=O)[O-])[C@@H](OP(=O)([O-])[O-])[C@H]1O
- a beta-D-galactosyl-N-acylsphingosine (MNXM1105961; metacycM:A-GALACTOSYLCERAMIDE), C25H46NO8*, charge 0, SMILES [*]C(=O)N[C@@H](CO[C@@H]1O[C@H](CO)[C@H](O)[C@H](O)[C@H]1O)[C@H](O)/C=C/CCCCCCCCCCCCC

The same reaction in each source database:
- MetaCyc: 3'-phosphoadenylyl-sulfate + a beta-D-galactosyl-N-acylsphingosine => adenosine 3',5'-bisphosphate + an N-acyl-1-beta-D-(3-O-sulfo)-galactosyl-sphing-4-enine + H+

Names: galactosylceramide sulfotransferase
EC numbers: 2.8.2.11 (galactosylceramide sulfotransferase)
Source identifiers: MetaCyc RXN-18301
MetaNetX MNXR191706
